Pindolol
Mus musculus, Comparative Toxicogenomics Database, MeSH D010869

Effects on cell and tissue processes:
- Pindolol inhibits the reaction [[9-cis-retinal results in increased cellular response to high light intensity] which results in increased cell death], in Photoreceptor Cells, Cell Line (PMID 24519941)
